An enzyme

Reaction:
- tRNA uridine55 = tRNA pseudouridine55

Substrates:
- tRNA uridine55

Products:
- tRNA pseudouridine55

This enzyme is tRNA pseudouridine55 synthase.
EC 5.4.99.25
Class: Isomerases > Intramolecular transferases > Transferring other groups
Systematic name: tRNA-uridine55 uracil mutase
Also called: TruB; aCbf5; Pus4; YNL292w (gene name); Psi55 tRNA pseudouridine synthase; tRNA:Psi55-synthase; tRNA pseudouridine 55 synthase; tRNA:pseudouridine-55 synthase; Psi55 synthase; tRNA Psi55 synthase; tRNA:Psi55 synthase; tRNA-uridine55 uracil mutase; Pus10; tRNA-uridine54/55 uracil mutase

Comment:
- Pseudouridine synthase TruB from Escherichia coli specifically modifies uridine55 in tRNA molecules [1]. The bifunctional archaeal enzyme also catalyses the pseudouridylation of uridine54 [6]. It is not known whether the enzyme from Escherichia coli can also act on position 54 in vitro, since this position is occupied in Escherichia coli tRNAs by thymine.

Orthologs:
- tRNA pseudouridine synthase 10 (PUS10, K07583): human PUS10; Arabidopsis AT1G20410
- tRNA pseudouridine55 synthase (truB, PUS4, K03177): human TRUB1; budding yeast PUS4; Arabidopsis AT5G14460; E. coli truB

History:
- EC 5.4.99.25 created 2011, modified 2011

References:
- Nurse K et al. Purification, cloning, and properties of the tRNA psi 55 synthase from Escherichia coli. RNA 1:102-12 (1995) PMID:7489483
- Becker HF et al. The yeast gene YNL292w encodes a pseudouridine synthase (Pus4) catalyzing the formation of psi55 in both mitochondrial and cytoplasmic tRNAs. Nucleic Acids Res 25:4493-9 (1997) PMID:9358157
- Pienkowska J et al. A cell-free yellow lupin extract containing activities of pseudouridine 35 and 55 synthases. Acta Biochim Pol 45:745-54 (1998) PMID:9918501
- Chaudhuri BN et al. Crystal structure of the apo forms of psi 55 tRNA pseudouridine synthase from Mycobacterium tuberculosis: a hinge at the base of the catalytic cleft. J Biol Chem 279:24585-91 (2004) PMID:15028724
- Hoang C et al. Precursor complex structure of pseudouridine synthase TruB suggests coupling of active site perturbations to an RNA-sequestering peripheral protein domain. Protein Sci 14:2201-6 (2005) PMID:15987897
- Gurha P and Gupta R. Archaeal Pus10 proteins can produce both pseudouridine 54 and 55 in tRNA. RNA 14:2521-7 (2008) PMID:18952823
